Pathway figure: Graphical illustration of the altered metabolic pathways of melanoma cells, their regulation and pharmacological targets
Paper: Melanoma treatment in the era of nanotechnology and precision medicine. Anderson Fraga da Cruz, et al. J Nanobiotechnology. 2026;24(NA). PMC12831371, F1
Candidate Homo sapiens genes, from OCR of the figure and alias matching: BRAF, EGFR, IFNA2, IFNAR2, IFNAR1, JAK1, TYK2, STAT1, VHL, STAT2, OCA2, PAH, GLS, CIC, FASN

Caption: Graphical illustration of the altered metabolic pathways of melanoma cells, their regulation and pharmacological targets. The biochemical pathway described in the section and their interconnection are exemplified in this schematic representation. α-KG, α-ketoglutarate; ACAT, Acyl-CoA cholesterol acyltransferase; ACC, Acetyl-CoA carboxylase; ACLY, ATP Citrate lyase; AGC, mitochondrial Aspartate/Glutamate carrier; ASCT2, Neutral amino acid transporter B(0); CI, Complex I, NADH dehydrogenase; CII, Complex II, Succinate dehydrogenase; CIII, Complex III, Coenzyme Q - Cytochrome C reductase; CIV, Complex IV, Cytochrome C oxidase; CACT, Carnitine-acylcarnitine translocase; CIC, mitochondrial Citrate carrier; CPT1, Carnitine palmitoyl transferase I; DCA, dichloroacetic acid; EGFR, epidermal growth factor receptor, FASN, fatty acid synthase; F1, F1 portion of ATP synthase, Fo, Fo portion of ATP synthase; FPK, Phosphofructokinase; GDH, Glutamate dehydrogenase; GLS, Glutaminase; GLUT, Glucose transporter; GP, G protein; HAC1, Hydroxycarboxylic acid receptor 1 or G protein-coupled receptor 81 (GPR81); HIF-1α, hypoxia-inducible factor 1-alpha; HK, Hexokinase; HMGCS, HMG-CoA synthase; HREs, hypoxia-responsive elements; IFNAR, interferon-α/β receptor, IMM, Inner mitochondrial membrane; ISREs, IFN-stimulated response elements; JAK1, Janus kinase 1; LAT1, neutral amino acid transporter; MEK, mitogen-activated protein kinase kinase; MCT, monocarboxylate transporters; MPC, mitochondrial Pyruvate carrier; OCA2, oculocutaneous albinism II or melanocyte-specific transporter protein; OMM, outer mitochondrial membrane; PAH, Phenylalanine hydroxylase; PDH, Pyruvate dehydrogenase complex; PD-L1, programmed death-ligand 1; PK, Pyruvate kinase, STAT1, signal transducer and activator of transcription 1; STAT2 signal transducer and activator of transcription 2; TYK2, non-receptor tyrosine-protein kinas, VHL, Von Hippel–Lindau tumor suppressor
